GNG2 (Homo sapiens): relations recorded in NCI Pathway Interaction Database
The pairs below are inferred automatically from reactions and complexes. Any citations are for those, not for the pair itself.

GNG2 catalyses a step that follows the step catalysed by PIP5K1A [PMID 1374290, 1374684, 1376928, 1381348, 1599430, 1652056 and 167 more]; PIP5K1B [PMID 1374290, 1374684, 1376928, 1381348, 1599430, 1652056 and 170 more]; PIP5K1C [PMID 1374290, 1374684, 1376928, 1381348, 1599430, 1652056 and 170 more]; PITPNA [PMID 1652056, 7982920, 8052307, 9029085, 9307042, 9593664 and 24 more].
GNG2 catalyses a step that precedes the step catalysed by CSF2 [PMID 1652056, 7556092, 7982920, 8052307, 8643691, 9029085 and 34 more]; CSF2RA [PMID 1652056, 7556092, 7982920, 8052307, 8643691, 9029085 and 34 more]; CSF2RB [PMID 1652056, 7556092, 7982920, 8052307, 8643691, 9029085 and 34 more]; INPP5D [PMID 1374684, 1381348, 1652056, 2466336, 2833705, 7543144 and 164 more]; INPPL1 [PMID 1374684, 1381348, 1652056, 2466336, 2833705, 7543144 and 164 more].